RHEA:53648: (+)-corvol ether A synthase

Enzyme classification: EC 4.2.3.171, (+)-corvol ether A synthase
Equation: (2E,6E)-farnesyl diphosphate + H2O = (+)-corvol ether A + diphosphate
Left side:
- (2E,6E)-farnesyl diphosphate [2-trans,6-trans-farnesyl diphosphate(3−)]: CHEBI:175763; formula C15H25O7P2, charge -3; SMILES CC(C)=CCC/C(C)=C/CC/C(C)=C/COP(=O)([O-])OP(=O)([O-])[O-]
- H2O [water]: CHEBI:15377; formula H2O, charge 0; SMILES O
Right side:
- (+)-corvol ether A: CHEBI:137535; formula C15H26O, charge 0; SMILES CC(C)[C@]12CC[C@H](C)[C@H]3CC[C@](C)(C[C@H]31)O2
- diphosphate [diphosphate(3−)]: CHEBI:33019; formula HO7P2, charge -3; SMILES O=P([O-])([O-])OP(=O)([O-])O
Reaction SMILES (left to right): CC(C)=CCC/C(C)=C/CC/C(C)=C/COP(=O)([O-])OP(=O)([O-])[O-].[H]O[H]>>[H][C@@]12C[C@@]3(C)CC[C@]1([H])[C@@H](C)CC[C@]2(C(C)C)O3.O=P([O-])([O-])OP(=O)([O-])O
Status: approved, chemically balanced.
Cross-references: MetaCyc RXN-18825; KEGG R11836

Enzymes curated in Swiss-Prot (6 proteins, 5 organisms):
- Kitasatospora setae (strain ATCC 33774 / DSM 43861 / JCM 3304 / KCC A-0304 / NBRC 14216 / KM-6054) (Streptomyces setae): KSE_12950, (+)-corvol ether B synthase/(+)-corvol ether A synthase ((2E,6E)-farnesyl diphosphate cyclizing) (E4N7E5; experimental; PMID:25809275, PMID:27666571)
- Metarhizium acridum (strain CQMa 102): MAC_05714, Sesquiterpene synthase MAC_05714 (E9E766; physiological direction left-to-right; experimental; PMID:31239482)
- Metarhizium brunneum (strain ARSEF 3297): MBR_10393, Sesquiterpene synthase MBR_10393 (A0A0B4FWC3; physiological direction left-to-right; experimental; PMID:31239482); MBR_09977, Sesquiterpene synthase MBR_09977 (A0A0B4G3Q7; physiological direction left-to-right; experimental; PMID:31239482)
- Metarhizium guizhouense (strain ARSEF 977): MGU_11447, Sesquiterpene synthase MGU_11447 (A0A0B4GN88; physiological direction left-to-right; experimental; PMID:31239482)
- Metarhizium majus (strain ARSEF 297): MAJ_08936, Sesquiterpene synthase MAJ_08936 (A0A0B4IF96; physiological direction left-to-right; experimental; PMID:31239482)

Literature: PMID:25809275, PMID:27666571
